Wortmannin
Bos taurus, Comparative Toxicogenomics Database, MeSH D000077191

Wortmannin affects the expression of protein:
- HMOX1 (PMID 19131585)

Interactions in context:
- Wortmannin inhibits the reaction [Dehydroepiandrosterone results in increased phosphorylation of AKT1 protein] (PMID 16373398)
- Wortmannin inhibits the reaction [INS protein results in increased phosphorylation of AKT1 protein] (PMID 16373398)
- [Wortmannin co-treated with U 0126] inhibits the reaction [[Estrogens co-treated with ALB protein] results in increased expression of S100G mRNA] (PMID 20149859)
- [Wortmannin co-treated with U 0126] inhibits the reaction [[Estrogens co-treated with ALB protein] results in increased expression of S100G protein] (PMID 20149859)
- Wortmannin inhibits the reaction [INS protein results in increased phosphorylation of NOS3 protein] (PMID 16373398)
- Wortmannin inhibits the reaction [INS protein results in increased uptake of Glucose] (PMID 11340092)
- Wortmannin inhibits the reaction [Dehydroepiandrosterone results in increased phosphorylation of NOS3 protein] (PMID 16373398)
